Regulated entity: TPM1
Type: protein
Organism: Homo sapiens
Identifier: P09493
Protein name: Tropomyosin alpha-1 chain

Curated causal relations that act on it:
- DAPK1 (Death-associated protein kinase 1) up-regulates the activity of TPM1 by phosphorylation at Ser283 (HALNDMTsI).
  Evidence (PMID 17895359; Homo sapiens, HEK-293 cell): We identified, for the first time, death-associated protein kinase 1 (DAP kinase 1) as the kinase that phosphorylates tropomyosin-1 in response to ERK activation by hydrogen peroxide (H(2)O(2)). We also report that the phosphorylation of tropomyosin-1 mediated by DAP kinase occurs on Ser283. Our finding that tropomyosin-1 is phosphorylated downstream of ERK and DAP kinase and that it helps regulate the formation of stress fibers will aid understanding the role of this protein in regulating the endothelial functions associated with cytoskeletal remodeling.
- PIK3CA (Phosphatidylinositol 4,5-bisphosphate 3-kinase catalytic subunit alpha isoform) up-regulates the activity of TPM1 by phosphorylation at Ser61 (EDELDKYsEALKDAQ).
  Evidence (PMID 16094730; in vitro): Here, we demonstrate a requirement for the protein kinase activity of PI(3)K in agonist-dependent beta-adrenergic receptor (betaAR) internalization. Using PI(3)K mutants with either protein or lipid phosphorylation activity, we identify the cytoskeletal protein non-muscle tropomyosin as a substrate of PI(3)K, which is phosphorylated in a wortmannin-sensitive manner on residue Ser 61. A constitutively dephosphorylated (S61A) tropomyosin mutant blocks agonist-dependent betaAR internalization, whereas a tropomyosin mutant that mimics constitutive phosphorylation (S61D) complements the PI(3)K mutant, with only lipid phosphorylation activity reversing the defective betaAR internalization.